A biosynthetic gene cluster
Organism: Lactiplantibacillus plantarum (NCBI taxon 1590)
Biosynthetic class: ribosomal, unmodified
Locus: LC666911. Evidence linking the locus to the compound: Gene expression correlated with compound production [doi:10.1016/j.jbiosc.2022.01.008]
Annotation: completeness unknown, quality questionable.

Annotated genes
- plnG (BDD69263.1): peptide cleavage/export ABC transporter PlnG

References: doi:10.1016/j.jbiosc.2022.01.008

This cluster makes plantaricin A, plantaricin EF, plantaricin NC8 alpha and beta, plantaricin PUK6 (mOrf1 and mOrf2) (MIBiG BGC0003217).

Compounds
- plantaricin A: bioactivity: Antibiotic (antibacterial); structure evidence: Other (Solid Peptide Synthesis) [doi:10.1016/j.jbiosc.2022.01.008]
- plantaricin EF: bioactivity: Antibiotic (antibacterial); structure evidence: Other (Solid Peptide Synthesis) [doi:10.1016/j.jbiosc.2022.01.008]
- plantaricin NC8 alpha and beta: bioactivity: Antibiotic (antibacterial); structure evidence: Other (Solid Peptide Synthesis) [doi:10.1016/j.jbiosc.2022.01.008]
- plantaricin PUK6 (mOrf1 and mOrf2): bioactivity: Antibiotic (antibacterial); structure evidence: Other (Solid Peptide Synthesis) [doi:10.1016/j.jbiosc.2022.01.008]